Organism: Mus musculus
Source: UbiBrowser, known E3 ligase substrates

Substrates (1):
- Icos (inducible T cell co-stimulator): PMID 22199232

E3 family: RING
E3 ubiquitin ligase: Rc3h1 (RING CCCH (C3H) domains 1)
